# TPP regulon

Organism: Bacteroides cellulosilyticus DSM 14838
Source: RegPrecise 3
Regulator type: RNA regulatory element
Size: 6 genes in 2 operons
Method: comparative genomics reconstruction; positions are relative to the first gene's start codon

Regulated operons:
Operon omp_thi-pnuT-tnr3
  Element: GATTTCAACTAAGGG... at -132 (score 52.2)
  omp_thi (BACCELL_00080): Predicted thiamin-specific outer membrane transporter, TonB-dependent
  pnuT (BACCELL_00079): Predicted thiamin transporter PnuT
  tnr3 (BACCELL_00078): Thiamin pyrophosphokinase (EC 2.7.6.2)
Operon thiE-thiC-thi4
  Element: TCGGCAGAAAAGGGG... at -155 (score 66.9)
  thiE (BACCELL_01110): Thiamin-phosphate pyrophosphorylase (EC 2.5.1.3)
  thiC (BACCELL_01109): Phosphomethylpyrimidine synthase
  thi4 (BACCELL_01108): Thiazole synthase Thi4

Biological process: Thiamine biosynthesis
Effector: Thiamine pyrophosphate
Regulator family: RF00059
Regulog: TPP - Bacteroidaceae
